Organism: Streptococcus pyogenes serotype M1

Sub-pathway: D-galactose 6-phosphate and beta-D-glucose from lactose 6-phosphate
Step 1 of 1: 6-phospho-beta-galactosidase, gene lacG (SPy_1916), UniProt Q99Y18, EC 3.2.1.85
  a 6-phospho-beta-D-galactoside + H2O = D-galactose 6-phosphate + an alcohol [RHEA:24568]
  Evidence for the pathway: by sequence model

Pathway: lactose degradation (carbohydrate metabolism) in Streptococcus pyogenes serotype M1.
